Relations of Homo sapiens PRICKLE3 in Comparative Toxicogenomics Database, through Pathway Commons

PRICKLE3 is affected by 17beta-estradiol [PMID 31614463]; FR900359 [PMID 37730182]; N(alpha)-methyl-L-tryptophan [PMID 31054353]; aflatoxin B1 [PMID 30157460]; benzo[a]pyrene [PMID 27901495]; cisplatin [PMID 27392435]; cyclosporin A [PMID 25562108]; dicrotophos [PMID 28302478]; gold molecular entity [PMID 34973136]; kojic acid [PMID 16595896]; silicon dioxide [PMID 34973136]; sodium arsenite [PMID 22714537]; sunitinib [PMID 31533062]; titanium dioxide [PMID 34973136]; valproic acid [PMID 29154799].